Text mining of the figure suggests these Homo sapiens genes: HBEGF, TGFA, EGFR, ADAM17

Caption: Mechanistic model to show how mechanical forces promote differentiation of fetal type II epithelial cells via release of soluble growth factors HB-EGF and TGF-α with subsequent binding and activation of the EGFR and ERK signaling pathway.
Paper: Mechanical Forces in Fetal Lung Development: Opportunities for Translational Research. Juan Sanchez-Esteban. Front Pediatr. 2013;1:51. PMC3872295, F1
Pathway figure: Mechanistic model to show how mechanical forces promote differentiation of fetal type II epithelial cells via release of soluble growth factors HB-EGF and TGFA with subsequent binding and activation of the EGFR and ERK signaling pathway
